Organism: Rattus norvegicus
Source: PhosphoSitePlus regulatory sites

Modified sites with a known effect (1):
- S1160 phosphorylation: REMEAPKsPGTARKD | function: molecular association, regulation | protein binding: endophilin A1 (disrupted) | PMID 14704270

Protein: Synj1 (synaptojanin 1)
Protein type: Carbohydrate Metabolism - inositol phosphate; EC 3.1.3.36; Motility/polarity/chemotaxis; Phosphatase, lipid; Vesicle
UniProt: Q62910
